Target: SPC24
Organism: Homo sapiens
Identifier: Q8NBT2
Protein name: Kinetochore protein Spc24

Regulation collected from pathway and interaction resources:
- AR (Androgen receptor) regulates transcription of SPC24 [HTRIdb; PMID 20610535]
- E2F4 (Transcription factor E2F4) regulates transcription of SPC24 [ENCODE-proximal, HTRIdb, PAZAR, ReMap, DoRothEA confidence B; PMID 17531812]
- Binding partners, no direction known: KNL1 [HINT, Lit-BM-17; PMID 23334297, 26496610, 33961781, 26186194]; NDC80 [HINT, SPIKE; PMID 14699129, 15961401, 26496610, 33961781, 17145710]; SPC25 [HINT, HuRI, IntAct, Lit-BM-17, SPIKE; PMID 15961401, 22371557, 26496610, 33961781, 38459127, 14738735, 32296183, 26186194, 17145710]; ZWINT [HINT, SPIKE; PMID 26496610, 33961781, 17145710]

Intercellular roles and location: intracellular